Organism: Homo sapiens

Receptors in cell-cell communication lists:
1. NOTCH1 (Neurogenic locus notch homolog protein 1): listed by CellChatDB v2, CellPhoneDB v5, ConnectomeDB2025, ICELLNET v2, LIANA consensus, NicheNet v1, NicheNet v2, OmniPath ligrecextra, connectomeDB2020; CNTN signalling; cell-cell contact; Signaling by Notch; ligand-receptor; Notch pathway; plasma membrane ligand; inferred from the human pair; predicted; stimulation; PMID 14567914, 16713569, 23331499
2. NOTCH2 (Neurogenic locus notch homolog protein 2): listed by CellChatDB v2, CellPhoneDB v5, ConnectomeDB2025, ICELLNET v2, LIANA consensus, NicheNet v1, NicheNet v2, OmniPath ligrecextra, connectomeDB2020; CNTN signalling; cell-cell contact; Signaling by Notch; ligand-receptor; Notch pathway; plasma membrane ligand; inferred from the human pair; predicted; PMID 14567914, 33957164
3. NRCAM (Neuronal cell adhesion molecule): listed by CellChatDB (via LIANA), CellChatDB v2, CellPhoneDB v5, Cellinker (via LIANA), ICELLNET v2, LIANA consensus, NicheNet v1, NicheNet v2, OmniPath ligrecextra; CNTN signalling; cell-cell contact; KEGG: hsa04514; adhesion-adhesion; Cell adhesion; stimulation; PMID 35922511, 32589946
4. PTPRZ1 (Receptor-type tyrosine-protein phosphatase zeta): listed by Cellinker (via LIANA), ConnectomeDB2025, HPMR (via LIANA), ICELLNET v2, LIANA consensus, NicheNet v1, NicheNet v2, connectomeDB2020; plasma membrane ligand; predicted; PMID 7628014, 21969550, 10103110, 20133774
5. NFASC (Neurofascin): listed by Baccin 2019 (via LIANA), Cellinker (via LIANA), ConnectomeDB2025, NicheNet v1, NicheNet v2; predicted; PMID 27017186, 31501903
6. CNTN2 (Contactin-2): listed by Baccin 2019 (via LIANA), Cellinker (via LIANA), OmniPath ligrecextra; most lists have ligand and receptor the other way round; PMID 12139915
7. MCAM (Cell surface glycoprotein MUC18): listed by CellPhoneDB v5, ICELLNET v2, NicheNet v2; adhesion-adhesion; Cell adhesion; PMID 35922511
8. CHL1 (Neural cell adhesion molecule L1-like protein): listed by Cellinker (via LIANA), NicheNet v2
9. FCGRT (IgG receptor FcRn large subunit p51): listed by Cellinker (via LIANA), NicheNet v2
10. IL23R (Interleukin-23 receptor): listed by Cellinker (via LIANA), NicheNet v2
11. PCDHB7 (Protocadherin beta-7): listed by Cellinker (via LIANA), NicheNet v2
12. PTPRB (Receptor-type tyrosine-protein phosphatase beta): listed by ConnectomeDB2025, NicheNet v1; predicted; PMID 9049255
13. SGCG (Gamma-sarcoglycan): listed by Cellinker (via LIANA), NicheNet v2
14. CNTNAP2 (Contactin-associated protein-like 2): listed by NicheNet v1; predicted
15. NCAM1 (Neural cell adhesion molecule 1): listed by ConnectomeDB2025; inferred from the human pair; PMID 12139915

Ligand: CNTN1
Protein name: Contactin-1